Relations of Homo sapiens AHSA1 in PhosphoSitePlus, through Pathway Commons

AHSA1 has its phosphorylation controlled by ABL1 [PMID 20068231, 25814448, 26235616, 26693507, 29127155].